A compound

Properties
  Formula: C27H46N2O2
  Exact mass: 430.3559
  Mol weight: 430.67

Classification
  Phytochemical compounds > Alkaloids > Alkaloids derived by amination reactions > Steroid alkaloids

This compound is Solanocapsine.
KEGG compound C10821

Cross-references
  CAS: 639-86-1
  PubChem: 13004
  ChEBI: 9189
  KNApSAcK: C00002263
  J-GLOBAL: J7.051C
